Reaction: nitrite (MNXM107) + 3-chlorocatechol (MNXM2934) + NAD(+) (MNXM8) = NADH (MNXM10) + 1-chloro-3-nitrobenzene (MNXM32746) + O2 (MNXM735438)
Mass and charge balanced.
Compounds:
- nitrite (MNXM107; chebi:16301), NO2, charge -1, SMILES O=N[O-]
- 3-chlorocatechol (MNXM2934; chebi:27715), C6H5ClO2, charge 0, SMILES OC1=C(O)C(Cl)=CC=C1
- NAD(+) (MNXM8; chebi:57540), C21H26N7O14P2, charge -1, SMILES NC(=O)C1=CC=C[N+]([C@@H]2O[C@H](COP(=O)([O-])OP(=O)([O-])OC[C@H]3O[C@@H](N4C=NC5=C4N=CN=C5N)[C@H](O)[C@@H]3O)[C@@H](O)[C@H]2O)=C1
- NADH (MNXM10; chebi:57945), C21H27N7O14P2, charge -2, SMILES NC(=O)C1=CN([C@@H]2O[C@H](COP(=O)([O-])OP(=O)([O-])OC[C@H]3O[C@@H](N4C=NC5=C4N=CN=C5N)[C@H](O)[C@@H]3O)[C@@H](O)[C@H]2O)C=CC1
- 1-chloro-3-nitrobenzene (MNXM32746; chebi:82420), C6H4ClNO2, charge 0, SMILES O=[N+]([O-])C1=CC=CC(Cl)=C1
- O2 (MNXM735438; chebi:15379), O2, charge 0, SMILES O=O

The same reaction in each source database:
- MetaCyc: 1-chloro-3-nitrobenzene + dioxygen + NADH => 3-chlorocatechol + nitrite + NAD+
- Rhea: 1-chloro-3-nitrobenzene + NADH + O2 = 3-chlorocatechol + nitrite + NAD(+)
- ModelSEED: NADH + O2 + H+ + 1-Chloro-3-nitrobenzene = NAD + Nitrite + 3-Chlorocatechol

Names: nitroarene dioxygenase
EC numbers: 1.14.12.23 (nitroarene dioxygenase)
Source identifiers: MetaCyc RXN-16794, Rhea 57808, ModelSEED rxn43315
MetaNetX MNXR120382
